DLC1: pathway-derived functional interactions
Reactome functional interaction network. Organism: Homo sapiens.

DLC1 acts on [activation, catalysis] RHOA.
DLC1 acts on [catalysis] RHOB, RHOC, RHOQ.
DLC1 is acted on by [expression control] CEBPB.